MNXR162845: Triacylglycerol acylhydrolase (16:1(9Z)/16:0/18:2(9Z,12Z))

Reaction: 1,2-Diacyl-sn-glycerol(16:1(9Z)/16:0) + (9Z,12Z)-octadecadienoate = Triacylglycerol (16:1(9Z)/16:0/18:2(9Z,12Z)) + H2O
Not balanced or not checked.
Compounds:
- 1,2-Diacyl-sn-glycerol(16:1(9Z)/16:0) (MNXM1091520; biggM:12dgr1619Z160)
- (9Z,12Z)-octadecadienoate (MNXM1108069; chebi:30245), C18H31O2, charge -1, SMILES CCCCC/C=C\C/C=C\CCCCCCCC(=O)[O-]
- Triacylglycerol (16:1(9Z)/16:0/18:2(9Z,12Z)) (MNXM1094192; biggM:tag1619Z160182n6)
- H2O (WATER; mnx:WATER), H2O, charge 0, SMILES [H]O[H]

The same reaction in each source database:
- BiGG TAGAH_HDE_PALM_LNA_c (Triacylglycerol acylhydrolase (16:1(9Z)/16:0/18:2(9Z,12Z))): H+ + Linoleic acid (all cis C18:2) n-6 + 1,2-Diacyl-sn-glycerol(16:1(9Z)/16:0) = H2O H2O + Triacylglycerol (16:1(9Z)/16:0/18:2(9Z,12Z))
